Loratadine
Mus musculus, Comparative Toxicogenomics Database, MeSH D017336

Loratadine results in increased expression of mRNA:
- Ar, Esr1 (PMID 16407038)

Interactions in context:
- ABCB1A protein affects the susceptibility to Loratadine (PMID 15502009)
- ABCB1B protein affects the susceptibility to Loratadine (PMID 15502009)
